Pyridazines
Homo sapiens, Comparative Toxicogenomics Database, MeSH D011724

Interactions in context:
- [Pyridazines analog binds to and results in decreased activity of MCHR1 protein] which results in decreased phosphorylation of MAPK1 protein (PMID 16987592)
- [Pyridazines analog binds to and results in decreased activity of MCHR1 protein] which results in decreased phosphorylation of MAPK3 protein (PMID 16987592)
- Pyridazines analog binds to and results in decreased activity of MCHR1 protein (PMID 16987592)
